Pathway: protoporphyrin-IX biosynthesis
Organism: Vibrio cholerae serotype O1 (strain ATCC 39315 / El Tor Inaba N16961)

Class: Porphyrin-containing compound metabolism

Sub-pathway: 5-aminolevulinate from L-glutamyl-tRNA(Glu)
Step 1 of 2: Glutamyl-tRNA reductase, gene hemA (VC_2180), UniProt Q9KQ24, EC 1.2.1.70
  (S)-4-amino-5-oxopentanoate + tRNA(Glu) + NADP(+) = L-glutamyl-tRNA(Glu) + NADPH + H(+) [RHEA:12344]
  Evidence for the pathway: by sequence model
Step 2 of 2: Glutamate-1-semialdehyde 2,1-aminomutase, gene hemL (VC_0626), UniProt Q9KU97, EC 5.4.3.8
  (S)-4-amino-5-oxopentanoate = 5-aminolevulinate [RHEA:14265]
  Cofactors: pyridoxal 5'-phosphate
  Location: Cytoplasm
  Evidence for the pathway: by sequence model

Sub-pathway: coproporphyrinogen-III from 5-aminolevulinate
Step 2 of 4: Porphobilinogen deaminase, gene hemC (VC_0120), UniProt Q9KVM1, EC 2.5.1.61
  4 porphobilinogen + H2O = hydroxymethylbilane + 4 NH4(+) [RHEA:13185]
  Cofactors: dipyrromethane
  Function: Tetrapolymerization of the monopyrrole PBG into the hydroxymethylbilane pre-uroporphyrinogen in several discrete steps.
Step 4 of 4: Uroporphyrinogen decarboxylase, gene hemE (VC_0332), UniProt Q9KV26, EC 4.1.1.37
  uroporphyrinogen III + 4 H(+) = coproporphyrinogen III + 4 CO2 [RHEA:19865]
  Location: Cytoplasm
  Function: Catalyzes the decarboxylation of four acetate groups of uroporphyrinogen-III to yield coproporphyrinogen-III.
  Evidence for the pathway: by sequence model

Sub-pathway: protoporphyrinogen-IX from coproporphyrinogen-III (O2 route)
Step 1 of 1: Oxygen-dependent coproporphyrinogen-III oxidase, gene hemF (VC_0055), UniProt Q9KVT4, EC 1.3.3.3
  coproporphyrinogen III + O2 + 2 H(+) = protoporphyrinogen IX + 2 CO2 + 2 H2O [RHEA:18257]
  Cofactors: a divalent metal cation
  Location: Cytoplasm
  Evidence for the pathway: by sequence model
